# Octanoic acid
KEGG compound C06423
Also called: Caprylic acid; Octylic acid; Octanoate

## Properties
  Formula: C8H16O2
  Exact mass: 144.1150
  Mol weight: 144.21

## Reactions
  Octanoyl-[acp] + H2O <=> Acyl-carrier protein + Octanoic acid (R08157, EC 3.1.2.21)
  Octanoic acid <=> gamma-Coniceine (R08509)
  ATP + Octanoic acid + Lipoyl-carrier protein E2 <=> [Lipoyl-carrier protein E2]-N6-octanoyl-L-lysine + AMP + Diphosphate (R12429, EC 6.3.1.20)

## Pathways
  Fatty acid biosynthesis (map00061)
  Lipoic acid metabolism (map00785)
  Biosynthesis of plant secondary metabolites (map01060)
  Biosynthesis of alkaloids derived from terpenoid and polyketide (map01066)
  Metabolic pathways (map01100)
  Biosynthesis of cofactors (map01240)

## Classification
  Compounds with biological roles > Organic acids > Carboxylic acids > Monocarboxylic acids
  Compounds with biological roles > Lipids > Fatty acids > Saturated fatty acids
  Lipids > FA  Fatty acyls > FA01 Fatty Acids and Conjugates > FA0101 Straight chain fatty acids
  Phytochemical compounds > Fatty acids related compounds > Fatty acids > Saturated fatty acids

## Comment
  Same as: D05220

## Cross-references
  CAS: 124-07-2 74-81-7
  PubChem: 8658
  ChEBI: 28837
  LIPIDMAPS: LMFA01010008
  KNApSAcK: C00001231
  PDB-CCD: OCA[PDBj]
  J-GLOBAL: J2.013C
